# NLGN4X
Organism: Homo sapiens
Protein name: Neuroligin-4, X-linked

Receptors in cell-cell communication lists:
1. NRXN1 (Neurexin-1): listed by CellPhoneDB v5, ConnectomeDB2025, LIANA consensus, NicheNet v2, connectomeDB2020; Signaling by Neuroligin; ligand-receptor; plasma membrane ligand; PMID 29100073, 20543817
2. MDGA1 (MAM domain-containing glycosylphosphatidylinositol anchor protein 1): listed by Cellinker (via LIANA), NicheNet v2
3. NRXN2 (Neurexin-2): listed by CellPhoneDB v5, NicheNet v2; Signaling by Neuroligin; ligand-receptor; PMID 29100073
4. NRXN3 (Neurexin-3): listed by CellPhoneDB v5, NicheNet v2; Signaling by Neuroligin; ligand-receptor; PMID 29100073